3-oxo-(19Z,22Z,25Z,28Z)-tetratriacontatetraenoyl-CoA (cpd40418) in ModelSEED biochemistry

formula C55H88N7O18P3S, charge -4; SMILES CCCCC/C=C\C/C=C\C/C=C\C/C=C\CCCCCCCCCCCCCCCC(=O)CC(=O)SCCNC(=O)CCNC(=O)[C@H](O)C(C)(C)COP(=O)([O-])OP(=O)([O-])OC[C@H]1O[C@@H](n2cnc3c(N)ncnc32)[C@H](O)[C@@H]1OP(=O)([O-])[O-]; InChIKey KAXXEGHBFGJKMS-HCKQOBBTSA-J

Synonyms: (19Z,22Z,25Z,28Z)-3-ketotetratriacontatetraenoyl-CoA(4-); (19Z,22Z,25Z,28Z)-3-ketotetratriacontatetraenoyl-coenzyme A(4-); (19Z,22Z,25Z,28Z)-3-oxotetratriacontatetraenoyl-coenzyme A(4-); 3'-phosphonatoadenosine 5'-{3-[(3R)-3-hydroxy-2,2-dimethyl-4-({3-[(2-{[(19Z,22Z,25Z,28Z)-3-oxotetratriaconta-19,22,25,28-tetraenoyl]sulfanyl}ethyl)amino]-3-oxopropyl}amino)-4-oxobutyl] diphosphate}; 3-keto-(19Z,22Z,25Z,28Z)-tetratriacontatetraenoyl-CoA(4-); 3-oxo-(19Z,22Z,25Z,28Z)-tetratriacontatetraenoyl-CoA(4-); 3-oxo-C34:4(omega-6)-CoA(4-); 3-oxo-all-cis-(omega-6)-tetratriacontatetranoyl-CoA(4-)

ChEBI 74290

Formed in:
- H+ + Malonyl-CoA + (17Z,20Z,23Z,26Z)-dotriacontatetraenoyl-CoA <=> CoA + CO2 + 3-oxo-(19Z,22Z,25Z,28Z)-tetratriacontatetraenoyl-CoA (rxn50571)
Consumed in:
- NADPH + H+ + 3-oxo-(19Z,22Z,25Z,28Z)-tetratriacontatetraenoyl-CoA <=> NADP + (3R)-hydroxy-(19Z,22Z,25Z,28Z)-tetratriacontatetraenoyl-CoA (rxn50977)